Il1rl2, Nfkb1, Myd88 mouse PMID:33087566
GO-CAM causal activity model. Organism: Mus musculus.

Steps, upstream to downstream:
1. activity of Il1rl2 [PMID 33087566]
   is causally upstream of or within innate immune response [PMID 33087566]

2. activity of Il1rl2 [PMID 33087566]
   is causally upstream of or within adaptive immune response [PMID 33087566]

3. activity of Il1rl2 [PMID 33087566]
   is causally upstream of or within response to Gram-negative bacterium [PMID 33087566]

4. activity of Il1rl2 [PMID 33087566]
   is causally upstream of or within cytokine-mediated signaling pathway [PMID 33087566]

5. activity of Il1rl2 [PMID 33087566]
   is causally upstream of or within gene expression [PMID 33087566]

6. activity of Il1rl2 [PMID 33087566]
   is causally upstream of or within digestive tract development [PMID 33087566]

7. activity of Il1rl2 [PMID 33087566]
   is causally upstream of or within cytokine production [PMID 33087566]

8. activity of Nfkb1 [PMID 33087566]
   is causally upstream of or within step 9 (interleukin-22 production) [PMID 33087566]

9. interleukin-22 production
   occurs in: T cell [PMID 33087566]

10. activity of Il6 [PMID 33087566]
   is causally upstream of or within step 11 (interleukin-22 production) [PMID 33087566]

11. interleukin-22 production
   occurs in: T cell [PMID 33087566]

12. activity of Il23a [PMID 33087566]
   is causally upstream of or within step 13 (interleukin-22 production) [PMID 33087566]

13. interleukin-22 production
   occurs in: T cell [PMID 33087566]

14. activity of Nfkb1 [PMID 33087566]
   is causally upstream of or within step 15 (cytokine-mediated signaling pathway) [PMID 33087566]

15. cytokine-mediated signaling pathway
   occurs in: dendritic cell [PMID 33087566]

16. activity of Myd88 [PMID 33087566]
   is causally upstream of or within step 17 (cytokine-mediated signaling pathway) [PMID 33087566]

17. cytokine-mediated signaling pathway
   occurs in: dendritic cell [PMID 33087566]

18. activity of Nfkb1 [PMID 33087566]
   is causally upstream of or within step 19 (cytokine production) [PMID 33087566]

19. cytokine production
   occurs in: dendritic cell [PMID 33087566]

20. activity of Myd88 [PMID 33087566]
   is causally upstream of or within step 21 (cytokine production) [PMID 33087566]

21. cytokine production
   occurs in: dendritic cell [PMID 33087566]

Gene products: Il1rl2, Il23a, Il6, Myd88, Nfkb1